Curated chemical-gene interactions, Comparative Toxicogenomics Database
Organism: Tubifex tubifex

The compound results in increased activity of protein:
- CAT, GSR (PMID 15701394)

Compound: Fungicides, Industrial (MeSH D005659)
